Phenanthrene-1,2-oxide <=> 1-Phenanthrol
KEGG reaction R05656

Equation:
Phenanthrene-1,2-oxide <=> 1-Phenanthrol

Compounds:
Phenanthrene-1,2-oxide (C11431, C14H10O)
1-Phenanthrol (C11432, C14H10O)

Substrate-product pairs:
Phenanthrene-1,2-oxide / 1-Phenanthrol (RC01446)

Pathways:
Polycyclic aromatic hydrocarbon degradation (map00624)
Microbial metabolism in diverse environments (map01120)
